Caption: Potential role of PtkA and their unusual IDD in the M. tuberculosis virulence. Left, role of the MptpA in the Mtb virulence. MptpA interacts with the host endogenous signaling pathway upon binding to the H subunit of the vacuolar proton pump (V-H+ATPase) and dephosphorylation of human VPS33B, being a part of the homotypic fusion and protein-sorting (HOPS) complexes. Dephosphorylation of VPS33B suppresses the phagosome–lysosome fusion and promotes Mtb persistency. The mechanism of migration of MptpA from the cytosol of Mtb to the macrophage cytosol trough the mycobacterial cell wall is unknown. Right, schematic representation of Mtb, including its complex cell wall structure (according to Ref. ) and the role of PtkA and its unusual IDD. IDD of PtkA regulates the accessibility of the autophosphorylation site, which is located in the KCD. Long-range transient interactions between those domains generate an open and closed state of PtkA, which control the protein autoactivity. PTM of IDD promotes the open state of PtkA, increasing its ability to autophosphorylate. High active PtkA regulates the phosphorylation of MptpA, thereby modulating MptpA activity () and possibly contributing to its translocation trough the mycobacterial cell wall. On the other hand, the presence of IDD in the PtkA structure can play a role in the subcellular relocalization of PtkA to the cell membrane. The translocation of PtkA can be triggered by the autophosphorylation of the KCD or post-translational multisite phosphorylation of IDD. Right corner, the dynamic behavior of IDD in response to change in pH ().
Paper: The domain architecture of PtkA, the first tyrosine kinase from Mycobacterium tuberculosis, differs from the conventional kinase architecture. Anna Niesteruk, et al. J Biol Chem. 2018 Jul 27;293(30):11823-11836. PMC6066317, Figure 6
Pathway figure: Role of PtkA and their unusual IDD in the M
